linamarin degradation

Organisms with evidence: Manihot esculenta, Hevea brasiliensis
Source: MetaCyc

Identifier: PWY-3121
Synonyms: linamarin cyanogenesis
Pathway class: Cyanogenic Glucoside Degradation
Expected taxonomic range: Papaveraceae; Linaceae; Fabaceae; Euphorbiaceae; Asteraceae

Reactions in order:
1. linamarin + H2O => 2-hydroxy-2-methylpropanenitrile + D-glucopyranose (EC 3.2.1.21; RXN-5341)
   enzyme: linamarase, gene not recorded; inhibited by iron(III) chloride, Fe3+
   enzyme: linamarase [Manihot esculenta], encoded by pLIN-GEN (O24524); inhibited by isopropyl-beta-D-thioglucopyranoside, N-bromoacetyl-beta-D-glucopyranosylamine (irreversible), p-nitrothiophenyl-beta-D-glucopyranoside (competitive), Hg2+, D-glucono-1,5-lactone; located in cell wall (sensu Viridiplantae)
   enzyme: linamarase (β-glucosidase), gene not recorded (protein linamarase subunit II + linamarase subunit I); inhibited by D-glucono-1,5-lactone (competitive)
   enzyme: linamarin β-glycosidase, gene not recorded (protein β-glucosidase)
2. 2-hydroxy-2-methylpropanenitrile => hydrogen cyanide + acetone (EC 4.1.2.46; ACETONE-CYANHYDRIN-LYASE-RXN)
   enzyme: acetone cyanohydrin lyase (cyanide forming), gene not recorded (protein (S)-hydroxynitrile lyase); activated by p-chloromercuribenzoate, mercuric chloride
   enzyme: acetone cyanohydrin lyase [Manihot esculenta], encoded by HNL (P52705)
   enzyme: acetone cyanohydrin lyase (cyanide forming), gene not recorded (protein (S)-hydroxynitrile lyase)
   enzyme: hydroxynitrilase [Hevea brasiliensis], encoded by HNL

Genes (2): pLIN-GEN, HNL
